Curated chemical-gene interactions, Comparative Toxicogenomics Database
Organism: Homo sapiens

Effects on cell and tissue processes:
- the compound results in decreased cell population proliferation, in HCT116 Cells (PMID 25824412)
- the compound results in decreased cell population proliferation, in MCF-7 Cells (PMID 25824412)
- the compound results in decreased cell population proliferation, in Hep G2 Cells (PMID 25824412)
- the compound results in decreased cell population proliferation, in Prostate, Cell Line, Tumor (PMID 25824412)
- the compound results in decreased cell population proliferation, in Breast, Cell Line, Tumor (PMID 25824412)
- the compound results in decreased cell population proliferation, in Neurons, Cell Line, Tumor (PMID 25824412)

Compound: furfurylamine (MeSH C439622)
